KRE5 (SGD:S000005863)
GO-CAM causal activity model. Organism: Saccharomyces cerevisiae S288C.

Annotated activities:
- KRE5 has UDP-glucose:glycoprotein glucosyltransferase activity [direct assay: PMID 9611196]
- KRE5 acts in fungal-type cell wall beta-glucan biosynthetic process [mutant phenotype: PMID 9430631]
Other statements:
- KRE5 (located in endoplasmic reticulum) [author statement supported by traceable reference: PMID 10601196]